Reaction: dioxygen (CHEBI:15379) + D-galactopyranose (CHEBI:4139) => hydrogen peroxide (CHEBI:16240) + D-galacto-hexodialdose (CHEBI:16222)

Catalytic residues:
- Cys269 (Cys228 in PDB 1gog chain A, CATH 2.130.10.80): activator, covalently attached, metal ligand
- Tyr313 (Tyr272 in PDB 1gog chain A, CATH 2.130.10.80): activator, hydrogen radical acceptor, hydrogen radical donor, metal ligand
- Trp331 (Trp290 in PDB 1gog chain A, CATH 2.130.10.80): activator, radical stabiliser
- Tyr536 (Tyr495 in PDB 1gog chain A, CATH 2.130.10.80): activator, metal ligand, proton acceptor, proton donor
- His537 (His496 in PDB 1gog chain A, CATH 2.130.10.80): metal ligand
- His622 (His581 in PDB 1gog chain A, CATH 2.60.40.10): metal ligand

Mechanism proposal 1 (rating 3 of 3): In the first (reductive) half-reaction, the oxidized free radicals Cu2+ complex reacts with the primary alcohol. The initial proton abstraction from a coordinated substrate activates the alcohol toward inner sphere electron transfer to the Cu(II) metal centre in an unfavourable redox equilibrium, forming an alkoxy radical which undergoes hydrogen atom abstraction by the tyrosine-cysteine phenoxyl free radical ligand to form the product aldehyde. In the second (oxidative) half-reaction, the reduced enzyme reacts with dioxygen , converting the active site to the metalloradical complex and forming hydrogen peroxide. A two-electron oxidation performed by a single copper ion- is explained by the involvement of another redox center, namely a tyrosyl radical from the protein, during the catalytic cycle. Extensive characterizations have shown, that it is located at Tyr272.
Step 1. The coordinated, anionic Tyr residue abstracts a proton from the coordinated primary alcohol substrate.
Step 2. A radical is formed at the primary alcohol carbon.
Step 3. One electron is transferred from the radical-anion alcohol to the Cu centre, reducing the metal from +2 to +1
Step 4. Dioxygen forms a superoxide-radial anion on withdrawing an electron from the Cu centre, oxidising the metal to the +2 state.
Step 5. The oxide radical initiates homolytic hydrogen atom abstraction at Tyr272, regenerating the radical tyrosine ligand.
Step 6. The anionic peroxide abstracts a proton from Tyr495. After this step has occurred, hydrogen peroxide is substituted from the Cu(II) coordination sphere by water.
Chemical components: overall product formed, coordination, electron transfer, cofactor used, hydrogen transfer, coordination to a metal ion, proton transfer
References: (PMID:2002850); (PMID:8182749); (PMID:15047910); (PMID:19290629); doi:10.1021/ja994527r; (PMID:18512952); (PMID:22372371); doi:10.1021/ic961144a; (PMID:27626829); doi:10.1007/s007750050139; (PMID:11698678); doi:10.1016/s1381-1177(99)00072-7; (PMID:15239055); (PMID:17385891); (PMID:7929198); (PMID:18771294); (PMID:21526835); (PMID:12797833); (PMID:12203454); (PMID:9622494); (PMID:8916929); (PMID:8386015)

The enzyme is galactose oxidiase (EC 1.1.3.9), M-CSA entry 322. Reference protein: GAOA (P0CS93) of Gibberella zeae (Wheat head blight fungus) (Fusarium graminearum).
Galactose oxidase is a copper containing enzyme which oxidises primary alcohols to aldehydes by the reduction of molecular oxygen to hydrogen peroxide. The enzyme catalyses the oxidation of many substrates, including dihydroxyacetone, small molecules and olysaccharides by use of a protein radical cofactor, a novel metalloradical complex, formed by a unique structural feature at the copper site with a novel thioether bond linking Cys 228 and Tyr 272 formed from a post-translational modification, which is in a stacking interaction with Trp 290. Galactose oxidase is remarkable in the extent to which free radicals are involved in all aspects of the enzyme function: serving as a key feature of the active site structure, defining the characteristic reactivity of the complex, and directing the biogenesis of the Tyr-Cys cofactor during protein maturation.
